Reaction class: C1a-C1x:*-C1y:O2a-O2x; C8x-C1y:*-C1x:C8y+O2x-C1y+O2x; C8y-C1y:*-*:C8x+C8y+C8y-C1y+C5x+C8y
KEGG reaction class RC02090 (atom-type changes at the reaction centre, the different atoms and the matched atoms)

## Substrate-product pairs
* 7-Hydroxy-2',4',5'-trimethoxyisoflavone / 9-Demethylmunduserone

## Reactions
* 7-Hydroxy-2',4',5'-trimethoxyisoflavone <=> 9-Demethylmunduserone (R07736)

## Pathways
* Isoflavonoid biosynthesis (rn00943)
* Biosynthesis of secondary metabolites (rn01110)
